WDR62: innate immunity interactions
Curated in InnateDB. Organism: Homo sapiens.

MAP2K7 interacts with WDR62 (physical association). anti tag coimmunoprecipitation, epithelial cell, embryonic kidney cell line, PMID 19910486
MAPK9 interacts with WDR62 (physical association). anti tag coimmunoprecipitation, epithelial cell, embryonic kidney cell line, PMID 19910486; affinity chromatography technology, PMID 19910486
WDR62 interacts with MAPK8 (physical association). anti tag coimmunoprecipitation, epithelial cell, embryonic kidney cell line, PMID 19910486; affinity chromatography technology, PMID 19910486